(S)-nandinine synthase
Rhea reaction RHEA:50364

Enzyme classification: EC 1.14.19.73, (S)-nandinine synthase
Equation: (S)-scoulerine + reduced [NADPH--hemoprotein reductase] + O2 = (S)-nandinine + oxidized [NADPH--hemoprotein reductase] + 2 H2O + H(+)
Participants:
- (S)-scoulerine: CHEBI:17129; formula C19H21NO4, charge 0; SMILES COc1cc2c(cc1O)[C@@H]1Cc3ccc(OC)c(O)c3CN1CC2
- reduced [NADPH--hemoprotein reductase]: GENERIC:11964; reactive part FMNH2 (CHEBI:57618)
- O2 [dioxygen]: CHEBI:15379; formula O2, charge 0; SMILES O=O
- (S)-nandinine: CHEBI:132749; formula C19H19NO4, charge 0; SMILES COc1ccc2c(c1O)CN1CCc3cc4c(cc3[C@@H]1C2)OCO4
- oxidized [NADPH--hemoprotein reductase]: GENERIC:11965; reactive part FMN (CHEBI:58210)
- H(+) [hydron]: CHEBI:15378; formula H, charge 1; SMILES [H+]
- 2 x H2O [water]: CHEBI:15377; formula H2O, charge 0; SMILES O
Reaction SMILES (left to right): [H][C@@]12CC3=C(CN1CCC1=C2C=C(O)C(OC)=C1)C(O)=C(OC)C=C3.CC1=C(C)C=C2C(=C1)NC1=C(NC(=O)NC1=O)N2C[C@H](O)[C@H](O)[C@H](O)COP(=O)([O-])[O-].O=O>>[H][C@@]12CC3=C(CN1CCC1=C2C=C2OCOC2=C1)C(O)=C(OC)C=C3.CC1=C(C)C=C2C(=C1)/N=C1/C(=O)[N-]C(=O)N=C1N2C[C@H](O)[C@H](O)[C@H](O)COP(=O)([O-])[O-].[H]O[H].[H]O[H].[H+]
Status: approved, chemically balanced.
Gene Ontology function: GO:0102632 (S)-nandinine synthase activity
Cross-references: KEGG R11405

Enzymes curated in Swiss-Prot (2 proteins, 2 organisms):
- Argemone mexicana (Mexican prickly poppy): CYP719A13, Trifunctional (S)-stylopine synthase/(S)-nandinine synthase/(S)-canadine synthase (B1NF19; experimental; PMID:21094631)
- Eschscholzia californica (California poppy): CYP719A3, Trifunctional (S)-stylopine synthase 2/(S)-nandinine synthase/(S)-canadine synthase (Q50LH4; experimental; PMID:17250743)

Literature: PMID:21094631, PMID:17250743
